The Gap Junction-forming Innexin (Innexin) Family (TC 1.A.25)
============================================================

Transporter Classification Database family. Class 1: Channels/Pores; subclass 1.A: α-Type Channels. Superfamily: Leucine-rich Repeat-containing Domain (LRRD) Superfamily. 29 transport systems.

1.A.25.1.1  Invertebrate innexin, (gap junction protein), INX3 Invertebrates INX3 of C. elegans
  Substrates: molecule
  Protein: inx-3 (Q19746) - Innexin-3 - Caenorhabditis elegans - 4 TMS - Cell membrane / Multi-pass membrane protein
  PMIDs: 8707836, 9851916, 10381394
  Pfam: PF00876

1.A.25.1.2  Invertebrate innexin, UNC-7
  Example: UNC-7 of Caenorhabditis elegans [Invertebrates]
  Substrates: molecule
  Protein: unc-7 (Q03412) - Innexin unc-7 - Caenorhabditis elegans - 5 TMS - Cell membrane / Multi-pass membrane protein
  PMIDs: 7681023, 9851916
  Pfam: PF00876

1.A.25.1.3  Invertebrate innexin, Ogre InvertebratesOgre of Drosophila melanogaster
  Substrates: molecule
  Protein: ogre (P27716) - Innexin inx1 - Drosophila melanogaster (Fruit fly) - 4 TMS - Cell membrane / Multi-pass membrane protein
  PMIDs: 1963867, 10731132, 12537572
  Pfam: PF00876

1.A.25.1.4  Invertebrate innexin, passover protein (shaking B locus) InvertebratesPassover protein of Drosophila melanogaster
  Substrates: molecule
  Protein: shakB (P33085) - Innexin shaking-B - Drosophila melanogaster (Fruit fly) - 5 TMS - Cell membrane / Multi-pass membrane protein
  PMIDs: 1487155, 8500183, 7601305, 7892218, 10731132, 12537572, 9552170, 9428764, 10440730
  Pfam: PF00876

1.A.25.1.5  Invertebrate innexin, NSY-5 (INX-19) (Chuang et al., 2007) (establishes left-right neuronal asymmetry) (Oviedo and Levin, 2007)InvertebratesNSY-5 (INX-19) of Caenorhabditis elegans (NP_490983)
  Substrates: molecule
  Protein: inx-19 (O61715) - Innexin-19 - Caenorhabditis elegans - 6 TMS - Cell membrane / Multi-pass membrane protein
  PMIDs: 9851916, 9375655, 17512411
  Pfam: PF00876

1.A.25.1.6  Innexin-14 (Protein Opu-14)
  Example: Inx-14 of Caenorhabditis elegans [Worm]
  Substrates: molecule
  Protein: inx-14 (O62136) - Innexin-14 - Caenorhabditis elegans - 5 TMS - Cell membrane / Multi-pass membrane protein
  PMIDs: 9851916
  Pfam: PF00876

1.A.25.1.7  Innexin-6 protein, Inx-6 or Opu-6, of 389 aas and 4 TMSs. A single INX-6 gap junction channel consists of 16 subunits, a hexadecamer, in contrast to chordate connexin channels, which consist of 12 subunits. The channel pore diameters at the cytoplasmic entrance and extracellular gap region are larger than those of connexin26 (Oshima et al. 2016). Nevertheless, the arrangements of the transmembrane helices and extracellular loops of the INX-6 monomer are highly similar to those of connexin-26 (Cx26). The INX-6 gap junction channel comprises hexadecameric subunits but reveals an N-terminal pore funnel consistent with Cx26. The helix-rich cytoplasmic loop and C-terminus are intercalated through an octameric hemichannel, forming a dome-like entrance that interacts with N-terminal loops in the pore (Oshima et al. 2016).
  Example: Inx-6 of Caenorhabditis elegans [Worm]
  Substrates: molecule
  Protein: inx-6 (Q9U3N4) - Innexin-6 - Caenorhabditis elegans - 5 TMS - Cell membrane / Multi-pass membrane protein
  Structures: 5H1Q, 5H1R, 6KFF, 6KFG, 6KFH
  PMIDs: 9851916, 8707836
  Pfam: PF00876

1.A.25.1.8  Innexin Inx4 (Innexin-4) (Protein zero population growth)
  Example: Zpg of Drosophila melanogaster [Animals]
  Substrates: molecule
  Protein: zpg (Q9VRX6) - Innexin inx4 - Drosophila melanogaster (Fruit fly) - 5 TMS - Cell membrane / Multi-pass membrane protein
  PMIDs: 11960713, 11973283, 10731132, 12537572, 12537569
  Pfam: PF00876

1.A.25.1.9  Leech innexin, Inx6 (Kandarian et al. 2012; Firme et al. 2012)
  Example: Inx6 of Hirudo verbana [Animals]
  Substrates: molecule
  Protein: H9C4Q4 - INX6 - Hirudo verbana - 6 TMS

1.A.25.1.10  Leech innexin, Inx2 (Kandarian et al. 2012; Firme et al. 2012)
  Example: Inx2 of Hirudo verbana [Animals]
  Substrates: molecule
  Protein: H9C4Q0 - INX2 - Hirudo verbana - 5 TMS

1.A.25.1.11  Duplicated innexin of 801 aas and 8 TMSs.
  Example: Innexin of Ascaris suum
  Substrates: molecule
  Protein: U1M8T6 - Innexin - Ascaris suum (Pig roundworm) - 8 TMS - Cell junction

1.A.25.1.12  Duplicated innexin protein of 813 aas and 8 TMSs.
  Example: Duplicated innexin of Trichinella spiralis (Trichina worm)
  Substrates: molecule
  Protein: E5SKQ0 - Innexin - Trichinella spiralis (Trichina worm) - 9 TMS - Cell junction

1.A.25.1.13  Innexin2, Inx2 of 359 aas and 4 TMSs. N-terminally elongated domains in innexins may act to plug or manipulate hemichannel closure and provide a mechanism connecting the effect of hemichannel closure directly to apoptotic signaling transduction (Chen et al. 2016).
  Example: Inx2 of Spodoptera litura (Asian cotton leafworm)
  Substrates: molecule
  Protein: K9RY87 - Innexin - Spodoptera litura (Asian cotton leafworm) - 4 TMS - Cell membrane / Multi-pass membrane protein

1.A.25.1.14  Innexin 2, Inx2; Prp33, of 367 aas and 4 TMSs. It is a structural components of gap junctions, and is involved in gap junctional communication between germline and somatic cells which is essential for normal oogenesis (Bohrmann and Zimmermann 2008). In embryonic epidermis, it is required for epithelial morphogenesis as well as for keyhole formation during early stages of proventriculus development in response to wg signaling (Bauer et al. 2004). In follicle cells, it promotes the formation of egg chambers, in part through regulation of shg and baz at the boundary between germ cells and follicle cells. In inner germarial sheath cells, it is required for survival of early germ cells and for cyst formation (Mukai et al. 2011).
  Example: Inx2 or Anon-37B-2 of Drosophila melanogaster (Fruit fly)
  Substrates: ion
  Protein: Inx2 (Q9V427) - Innexin inx2 - Drosophila melanogaster (Fruit fly) - 4 TMS - Cell membrane / Multi-pass membrane protein

1.A.25.1.15  Innexin-2 of 358 aas and 6 TMSs. Innexin-2 can participate in many physiological processes during the development of R. americana (Neves et al. 2021).
  Example: Innexin-2 of Rhynchosciara americana
  Substrates: ion, potassium(1+), ATP
  Protein: UFA45913.1 - innexin 2 - Rhynchosciara americana - 6 TMS

1.A.25.2.1  Pannexin-1 (PANX1) has been reported to form functional, single membrane, cell surface channels (Penuela et al., 2007). Pannexin1 is part of the pore forming unit of the P2X(7) receptor death complex (Locovei et al., 2007). It can catalyze ATP release from cells (Huang and Roper, 2010) and promote ATP signalling in mice (Suadicani et al. 2012). It also promotes acetaminophen liver toxicity by allowing it to enter the cell (Maes et al. 2016). Pannexin1 and pannexin2 channels show quaternary similarities to connexons but different oligomerization numbers (Ambrosi et al., 2010). Pannexin 1 constitutes the large conductance cation channel of cardiac myocytes (Kienitz et al., 2011). Pannexin 1 (Px1, Panx1) and pannexin 2 (Px2, Panx2) underlie channel function in neurons and contribute to ischemic brain damage (Bargiotas et al., 2011). Single cysteines in the extracellular and transmembrane regions modulate pannexin 1 channel function (Bunse et al., 2011). Spreading depression triggers migraine headaches by activating neuronal pannexin1 (panx1) channels (Karatas et al. 2013). The channel in the mouse orthologue opens upon apoptosis (Spagnol et al. 2014). Transports ATP out of the cell since L-carbenoxolone (a Panx1 channel blocker) inhibits ATP release from the nasal mucosa, but flufenamic acid (a connexin channel blocker) and gadolinium (a stretch-activated channel blocker) do not (Ohbuchi et al. 2014). CALHM1 (TC#1.N.1.1.1) and PANX1 both play roles in ATP release and downstream ciliary beat frequency modulation following a mechanical stimulus in airway epithelial cells (Workman et al. 2017). Pannexin1 may play a role in the pathogenesis of liver disease (Willebrords et al. 2018). Inhibition of pannexin1 channel opening may provide a novel approach for the treatment of drug (acetaminophen-induced)-induced hepatotoxicity (Maes et al. 2017). Pannexin-1 is necessary for capillary tube formation on Matrigel and for VEGF-C-induced invasion. It is highly expressed in HDLECs and is required for in vitro lymphangiogenesis (Boucher et al. 2018). cryo-EM structure of a pannexin 1 reveals unique motifs for ion selection and inhibition. The cryo-EM structure of a pannexin 1 revealed unique motifs for ion selection and inhibition (Michalski et al. 2020). In another study, Deng et al. 2020 obtained near-atomic-resolution structures of human and frog PANX1 determined by cryo-EM that revealed a heptameric channel architecture. Compatible with ATP permeation, the transmembrane pore and cytoplasmic vestibule were exceptionally wide. An extracellular tryptophan ring located at the outer pore created a constriction site, potentially functioning as a molecular sieve that restricts the sizes of permeable substrates. Pannexin 1 channels in renin-expressing cells influence renin secretion and homeostasis (DeLalio et al. 2020). Structures of human pannexin 1 have revealed ion pathways and mechanism of gating (Ruan et al. 2020). PANX1 is critical for functions such as blood pressure regulation, apoptotic cell clearance and human oocyte development. Ruan et al. 2020 presented several structures of human PANX1 in a heptameric assembly at resolutions of up to 2.8 Å, including an apo state, a caspase-7-cleaved state and a carbenoxolone-bound state. A gating mechanism was revealed that involves two ion-conducting pathways. Under normal cellular conditions, the intracellular entry of the wide main pore is physically plugged by the C-terminal tail. Small anions are conducted through narrow tunnels in the intracellular domain. These tunnels connect to the main pore and are gated by a long linker between the N-terminal helix and the first transmembrane helix. During apoptosis, the C-terminal tail is cleaved by caspase, allowing the release of ATP through the main pore. A carbenoxolone (a channel blocker)-binding site is embraced by W74 in the extracellular entrance. A gap-junction-like structure was observed as expected (Yen and Saier 2007; Chou et al. 2017). Navis et al. 2020 provided a review of the literature on Panx1 structural biology and known pharmacological agents that target it. The R217H mutation perturbs the conformational flexibility of the C-terminus, leading to channel dysfunction (Purohit and Bera 2021). Panx1 plays decisive roles in multiple physiological and pathological settings, including oxygen delivery to tissues, mucociliary clearance in airways, sepsis, neuropathic pain, and epilepsy. It exerts some of these roles in the context of purinergic signaling by providing a transmembrane pathway for ATP, but Panx1 can also act as a highly selective membrane channel for chloride ions without ATP permeability (Mim et al. 2021). Pannexin 1 regulates skeletal muscle regeneration by promoting bleb-based myoblast migration and fusion through a lipid based signaling mechanism (Suarez-Berumen et al. 2021). Pannexin-1 activation by phosphorylation is crucial for platelet aggregation and thrombus formation (Metz and Elvers 2022). Data suggest that in response to hypotonic stress, the intact rat lens is capable of releasing ATP. This seems to be mediated via the opening of pannexin channels in a specific zone of the outer cortex of the lens (Suzuki-Kerr et al. 2022). Expression of pannexin1 in lung cancer brain metastasis and immune microenvironment has been reported (Abdo et al. 2023). Pannexin-1 (Panx1) hemichannels are non-selective transmembrane channels that play roles in intercellular signaling by allowing the permeation of ions and metabolites, such as ATP. Evidence suggests that Panx1 hemichannels control excitatory synaptic transmission. García-Rojas et al. 2023 studied the contribution of Panx1 to the GABAergic synaptic efficacy onto CA1 pyramidal neurons (PyNs) by using patch-clamp recordings and pharmacological approaches in wild-type and Panx1 knock-out (Panx1-KO) mice. Blockage of the Panx1 hemichannel with the mimetic peptide increased the synaptic level of endocannabinoids (eCB) and the activation of cannabinoid receptors type 1 (CB1Rs), which resulted in a decrease in hippocampal GABAergic efficacy, shifting excitation/inhibition (E/I) balance toward excitation and facilitating the induction of long-term potentiation. Thus, Panx1 strongly influences neuronal excitability and plays a key role in shaping synaptic changes affecting the amplitude and direction of plasticity as well as learning and memory processes (García-Rojas et al. 2023). Genetic deletion of PANX1 mitigates kidney tubular cell death, oxidative stress and mitochondrial damage after renal ischemia/reperfusion (I/R) injury through enhanced mitophagy. Mechanistically, PANX1 disrupts mitophagy by influencing the ATP-P2Y-mTOR signal pathway. Thus, PANX1 could be a biomarker for acute kidney injury (AKI) and a therapeutic target to alleviate AKI caused by I/R injury (Su et al. 2023). Blocking pannexin 1 channels alleviates peripheral inflammatory pain but not paclitaxel-induced neuropathy (Lemes et al. 2024). Cx43 hemichannels and panx1 channels contribute to ethanol-induced astrocyte dysfunction and damage (Gómez et al. 2024). Pannexin1 mediates early-life seizure-induced social behavior deficits (Obot et al. 2024). The small molecule raptinal can simultaneously induce apoptosis and inhibit PANX1 activity (Santavanond et al. 2024). A heterozygous missense variant of PANX1 causes human oocyte death and female infertility (Zhou et al. 2024). 3-Carboxy-6-sulfamoylquinolones are mefloquine-based Panx1 blockers (Crocetti et al. 2025).
  Example: Pannexin-1 of Homo sapiens [Vertebrates]
  Substrates: anion, ATP
  Protein: PANX1 (Q96RD7) - Pannexin-1 - Homo sapiens (Human) - 4 TMS - Cell membrane / Multi-pass membrane protein
  Structures: 6LTN, 6LTO, 6M02, 6M66, 6M67, 6M68, 6V6D, 6WBF, 6WBG, 6WBI, 6WBK, 6WBL, 6WBM, 6WBN
  OMIM: 608420
  PMIDs: 15028292, 12975309, 16303743, 15489334
  Pfam: PF00876

1.A.25.2.2  Pannexin1 and pannexin2 (pannexin-2; pannexin 2) channels show quaternary similarities to connexons but different oligomerization numbers (Ambrosi et al., 2010). Pannexin 1 (Px1, Panx1) and pannexin 2 (Px2, Panx2) underlie channel function in neurons and contribute to ischemic brain damage (Bargiotas et al., 2011). PANX2 channels participate in multiple physiological processes including skin homeostasis, neuronal development, and ischemia-induced brain injury. He et al. 2023 presented a cryo-EM structure of human PANX2, which revealed pore properties contrasting with those of the intensely studied paralog, PANX1. The extracellular selectivity filter, defined by a ring of basic residues, more closely resembles that of the distantly related volume-regulated anion channel (VRAC) LRRC8A (TC# 1.A.25.3.1), rather than PANX1. Furthermore, PANX2 displays a similar anion permeability sequence as VRAC, and PANX2 channel activity is inhibited by a commonly used VRAC inhibitor, DCPIB. The shared channel properties between PANX2 and VRAC may complicate dissection of their cellular functions through pharmacological manipulation (He et al. 2023). The cryo-EM structure of the human heptameric PANX2 channel has been solved (Zhang et al. 2023). It is a large-pore ATP-permeable channel with critical roles in various physiological processes, such as the inflammatory response, energy production and apoptosis. Its dysfunction is related to numerous pathological conditions including ischemic brain injury, glioma and glioblastoma multiforme. The structure was solved at a resolution of 3.4 Å. The Panx2 structure assembles as a heptamer, forming an exceptionally wide channel pore across the transmembrane and intracellular domains, compatible with ATP permeation. Comparing Panx2 with Panx1 structures in different states reveals that the Panx2 structure corresponds to an open channel state. A ring of seven arginine residues located at the extracellular entrance forms the narrowest site of the channel, which serves as the critical molecular filter controlling the permeation of substrate molecules. This was further verified by molecular dynamics simulations and ATP release assays. These studies revealed the architecture of the Panx2 channel and provided insights into the molecular mechanism of its channel gating (Zhang et al. 2023).
  Example: Pannexin-2 of Homo sapiens (Q96RD6) [Vertebrates]
  Substrates: anion, ATP, molecule
  Protein: PANX2 (Q96RD6) - Pannexin-2 - Homo sapiens (Human) - 4 TMS - Cell membrane / Multi-pass membrane protein
  OMIM: 608421
  PMIDs: 15028292, 14702039, 10591208, 16959974
  Pfam: PF00876

1.A.25.2.3  Pannexin-3, PANX3, of 392 aas and 5 TMSs, is reported to form functional, single membrane, cell surface channels (Penuela et al., 2007)). It functions as an ER Ca2+ channel, hemichannel, and gap junction to promote osteoblast differentiation (Ishikawa et al., 2011). However, Panx3 expression in osteoblasts is not required for postnatal bone remodeling (Yorgan et al. 2019). PANX3 contributes to various developmental and pathophysiological processes by permeating ATP and Ca2+ ions. The cryo-EM structure of human PANX3 has been solved at 2.9-3.2 Å (Tsuyama et al. 2025). The PANX3 channel is heptameric and forms a transmembrane pore along the central symmetric axis. The narrowest constriction of the pore is composed of an isoleucine ring located in the extracellular region, and its size is comparable to that of other pannexins.
  Example: Pannexin-3 of Homo sapiens (gi16418453) [Vertebrates]
  Substrates: calcium(2+), ATP
  Protein: PANX3 (Q96QZ0) - Pannexin-3 - Homo sapiens (Human) - 5 TMS - Cell membrane / Multi-pass membrane protein
  OMIM: 608422
  PMIDs: 15028292
  Pfam: PF00876

1.A.25.2.4  Pannexin 1a, Panx1a, of 417 aas and 4 TMSs, an ATP channel. Aromatic-aromatic interaction involving Trp123 and Tyr205 in TMSs 2 and 3, respectively are important for the assembly and trafficking of the Zebrafish Panx1a membrane channel (Timonina et al. 2020).
  Example: Panx1a of Danio rerio (Zebrafish) (Brachydanio rerio)
  Substrates: ATP
  Protein: panx1a (Q7ZUN0) - Pannexin - Danio rerio (Zebrafish) - 4 TMS - Cell membrane / Multi-pass membrane protein

1.A.25.2.5  Mouse Pannexin 1 of 426 aas and 4 TMSs. Pannexins are ubiquitously expressed in human and mouse tissues. Pannexin 1 (Panx1), the most thoroughly characterized member of this family, forms plasmalemmal membrane channels permeable to relatively large molecules, such as ATP. Although human and mouse Panx1 amino acid sequences are conserved in the presently known regulatory sites involved in trafficking and modulation of the channel, differences occur in the N- and C-termini of the protein. Cibelli et al. 2023 used a neuroblastoma cell line to study the activation properties of endogenous mPanx1 and exogenously expressed hPanx1. Dye uptake and electrophysiological recordings revealed that in contrast to mouse Panx1, the human ortholog is insensitive to stimulation with high extracellular K+ but responds similarly to activation of the purinergic P2X7 receptor. The two most frequent Panx1 polymorphisms found in the human population, Q5H (rs1138800) and E390D (rs74549886), exogenously expressed in Panx1-null N2a cells revealed that regarding P2X7 receptor mediated Panx1 activation, the Q5H mutant is a gain of function whereas the E390D mutant is a loss of function variant. Collectively, they demonstrated differences in the activation between human and mouse Panx1 orthologs and suggest that these differences may have translational implications for studies where Panx1 has been shown to have a significant impact (Cibelli et al. 2023).
  Example: Pannexin 1 of Mus musculus
  Substrates: ATP
  Protein: Panx1 (Q9JIP4) - Pannexin-1 - Mus musculus (Mouse) - 4 TMS - Cell membrane / Multi-pass membrane protein

1.A.25.3.1  The volume-regulated Anion Channel, VRAC, or volume-sensitive outward rectifying anion channel, VSOR. It is also called the SWELL1 protein. It consists of the leucine-rich repeat-containing protein 8A, with an N-terminal pannexin-like domain, LRRC8A, together with other LRRC8 subunits (B, C, D and E). The first two TMSs of the 4 TMS LRRC8 proteins appear as DUF3733 in CDD (Abascal and Zardoya, 2012). The C-terminal soluble domain shows sequence similarity to the heme-binding protein, Shv, and pollen-specific leucine-rich repeat extension-like proteins (3.A.20.1.1). The volume-regulated anion channel, VRAC, has LRRC8A as a VRAC component. It forms heteromers with other LRRC8 membrane proteins (Voss et al. 2014). Genomic disruption of LRRC8A ablated VRAC currents. Cells with disruption of all five LRRC8 genes required LRRC8A cotransfection with other LRRC8 isoforms to reconstitute VRAC currents. The isoform combination determined the VRAC inactivation kinetics. Taurine flux and regulatory volume decrease also depended on LRRC8 proteins. Thus, VRAC defines a class of anion channels, suggesting that VRAC is identical to the volume-sensitive organic osmolyte/anion channel VSOAC, and explains the heterogeneity of native VRAC currents (Voss et al. 2014). Point mutations in two amino-acyl residues (Lys98 and Asp100 in LRRC8A and equivalent residues in LRRC8C and -E) upon charge reversal, alter the kinetics and voltage-dependence of inactivation (Ullrich et al. 2016). Using cryo-electron microscopy and X-ray crystallography, Deneka et al. 2018 and Kasuya et al. 2018 determined the structures of a homomeric channel of the obligatory subunit LRRC8A. This protein conducts ions and has properties in common with endogenous heteromeric channels. Its modular structure consists of a transmembrane pore domain followed by a cytoplasmic leucine-rich repeat domain. The transmembrane domain, which is structurally related to connexins, is wide towards the cytoplasm but constricted on the outside by a structural unit that acts as a selectivity filter. An excess of basic residues in the filter and throughout the pore attracts anions by electrostatic interaction (Deneka et al. 2018). The structure shows a hexameric assembly, and the transmembrane region features a topology similar to gap junction channels. The LRR region, with 15 leucine-rich repeats, forms a long, twisted arc. The channel pore is located along the central axis and constricted on the extracellular side, where highly conserved polar and charged residues at the tip of the extracellular helix contribute to the permeability to anions and other osmolytes. Two structural populations were identified, corresponding to compact and relaxed conformations. Comparing the two conformations suggests that the LRR region is flexible and mobile with rigid-body motions, which might be implicated in structural transitions on pore opening (Kasuya et al. 2018). VRAC is inhibited by Tamoxifen and Mefloquine (Lee et al. 2017). The intracellular loop connecting TMSs 2 and 3 of LRRC8A and the first extracellular loop connecting transmembrane domains 1 and 2 of LRRC8C, LRRC8D, or LRRC8E are essential for VRAC activity (Yamada and Strange 2018). The N termini of the LRRC8 subunits may line the cytoplasmic portion of the VRAC pore, possibly by folding back into the ion permeation pathway (Zhou et al. 2018). A set of specific modulators of LRRC8 proteins have been discovered, revealing the role of their cytoplasmic domains as regulators of channel activity by allosteric mechanisms (Deneka et al. 2021). On the adipocyte plasma membrane, the SWELL1-/LRRC8 channel complex activates in response to increases in adipocyte volume in the context of obesity. SWELL1 is required for insulin-PI3K-AKT2 signalling to regulate adipocyte growth and systemic glycaemia (Gunasekar et al. 2019). Activation of Swell1 in microglia suppresses neuroinflammation and reduces brain damage in ischemic stroke (Chen et al. 2023).
  Example: The VRAC channel consisting of LRRC8A together with one or two of the subunits, LRRC8B, LRRC8C, LRRC8D and/or LRRC8E of Homo sapiens (Q8IWT6) [Animals]
  Substrates: anion
  Proteins: LRRC8A (Q8IWT6) - Volume-regulated anion channel subunit LRRC8A - Homo sapiens (Human) - 5 TMS; LRRC8B (Q6P9F7) - Volume-regulated anion channel subunit LRRC8B - Homo sapiens (Human) - 5 TMS - Membrane / Multi-pass membrane protein; LRRC8C (Q8TDW0) - Volume-regulated anion channel subunit LRRC8C - Homo sapiens (Human) - 4 TMS - Endoplasmic reticulum membrane / Multi-pass membrane protein; LRRC8D (Q7L1W4) - Volume-regulated anion channel subunit LRRC8D - Homo sapiens (Human) - 5 TMS - Membrane / Multi-pass membrane protein; LRRC8E (Q6NSJ5) - Volume-regulated anion channel subunit LRRC8E - Homo sapiens (Human) - 4 TMS - Membrane / Multi-pass membrane protein
  Structures: 6M04, 5ZSU, 6DJB
  PMIDs: 14660746, 10718198, 15164053, 15489334, 12975309, 14702039, 15183935, 17081983
  Pfam: PF12534

1.A.25.3.2  The LRRC8B homologue of 480 aas. Its cytoplasmic domains are regulators of channel activity by allosteric mechanisms (Deneka et al. 2021). LRRC8/VRAC chloride and anionic metabolite channels function in signaling and volume regulation (Thöne et al. 2025). Besides conducting anions such as chloride, VRACs transport metabolites, neurotransmitters, immunomodulators, and drugs irrespective of their electrical charge. VRAC-mediated transport of these molecules has profound (patho)physiological significance. The recent identification of VRACs as heteromers of up to five different LRRC8 proteins allowed the roles of VRACs to be addressed with genetic and molecular tools. cryo-EM and mutagenesis yielded insights into the structure and function of VRACs (Thöne et al. 2025).
  Example: LRRC8B of Ciona intestinalis (Transparent sea squirt) (Ascidia intestinalis) [Animals]
  Substrates: chloride, anion, neurotransmitter, immunomodulator, drug
  Protein: LOC100185148 (F6X3Y1) - Uncharacterized protein - Ciona intestinalis (Transparent sea squirt) - 4 TMS

1.A.25.3.3  Uncharacterized protein of 467 aas
  Example: UP of Branchiostoma floridae (Florida lancelet) (Amphioxus) [Animals]
  Protein: C3YLY5 - Putative uncharacterized protein - Branchiostoma floridae (Florida lancelet) - 5 TMS

1.A.25.3.4  Uncharacterized ADP-binding protein of 1311 aas and 2 TMSs. May be involved in defense responses.
  Example: UP of Oryza sativa [Plants]
  Protein: B9GAY9 - Putative uncharacterized protein - Oryza sativa subsp. japonica (Rice) - 6 TMS

1.A.25.3.5  Volume-regulated anion channel subunit LRRC8B-like protein of 666 aas and 4 TMSs.
  Example: LRRC8B of Mizuhopecten yessoensis
  Substrates: anion
  Protein: XP_021374221.1 - volume-regulated anion channel subunit LRRC8B-like - Mizuhopecten yessoensis - 3 TMS

1.A.25.3.6  Uncharacterized protein of 610 aas and 4 TMSs. It is of the Pannexin-like Superfamily.
  Example: UP of Thelohanellus kitauei
  Protein: KII69696.1 - hypothetical protein RF11_07293 - Thelohanellus kitauei - 5 TMS

1.A.25.3.7  Leucine-rich repeat-containing protein 59, LRRC59, of 307 aas and 1 C-terminal TMS. It is a tail-anchored protein that localizes to the ER and the nuclear envelope and is required for nuclear import of FGF1. It might regulate nuclear import by facilitating interaction with the nuclear import machinery and by transporting cytosolic FGF1 to, and possibly through, the nuclear pore (TC# 1.I.1) (Zhen et al. 2012). LRRC59 is post-translationally inserted into ER-derived membranes, possibly by diffusion (Blenski and Kehlenbach 2019).
  Example: LRRC59 of Homo sapiens
  Protein: LRRC59 (Q96AG4) - Leucine-rich repeat-containing protein 59 - Homo sapiens (Human) - 1 TMS - Microsome membrane / Single-pass type II membrane protein

1.A.25.3.8  Sr35 of 919 aas with possibly 3 TMSs, one N-terminal, one at about residue 380 and one near the C-terminus of the protein (Förderer et al. 2022).
  Example: Sr35 of Triticum monococcum
  Substrates: calcium(2+), cation, inorganic cation
  Protein: S5ABD6 - CNL9 - Triticum monococcum subsp. monococcum - 1 TMS

1.A.25.3.9  Zar1 resistosome of 852 aas and possibly about 3 TMSs of low hydrophobicity, is a calcium-permeable channel that triggers plant immune signalling (Bi et al. 2021). It forms a pentameric channel. It is a nucleotide-binding leucine-rich repeat receptor (NLR protein). Homologues in animals are called inflammasomes (Davis et al. 2011).
  Example: Zar1 of Arabidopsis thaliana
  Substrates: calcium(2+)
  Protein: RPP13L4 (Q38834) - Disease resistance RPP13-like protein 4 - Arabidopsis thaliana (Mouse-ear cress) - Cell membrane